Pathway: AMP biosynthesis via salvage pathway
Organism: Synechococcus elongatus (strain ATCC 33912 / PCC 7942 / FACHB-805) (Anacystis nidulans R2)

Class: Purine metabolism

Sub-pathway: AMP from ADP
Step 1 of 1: Adenylate kinase, gene adk (Synpcc7942_2213), UniProt Q31L26, EC 2.7.4.3
  AMP + ATP = 2 ADP [RHEA:12973]
  Location: Cytoplasm
  Function: Catalyzes the reversible transfer of the terminal phosphate group between ATP and AMP. Plays an important role in cellular energy homeostasis and in adenine nucleotide metabolism.
  Evidence for the pathway: by sequence model
